L-fucose metabolism in Shigella dysenteriae serotype 1 (strain Sd197)

Class: Carbohydrate metabolism

Member: L-fucose mutarotase, gene fucU (SDY_3022), UniProt Q32CB4, EC 5.1.3.29
  alpha-L-fucose = beta-L-fucose [RHEA:25580]
  Location: Cytoplasm
  Evidence for the pathway: by sequence model
